Histidine Metabolism in Mycobacterium tuberculosis H37Rv
Subsystem of OptFlux repository model iNJ661m, a genome-scale metabolic model of Mycobacterium tuberculosis H37Rv. It holds 10 reactions and 10 genes.

1. ATP phosphoribosyltransferase, EC 2.4.2.17
   ATP + 5-Phospho-alpha-D-ribose-1-diphosphate -> Diphosphate + 1-5-Phosphoribosyl-ATP  (cytoplasm)
   Genes: hisG

2. phosphoribosyl ATP pyrophosphatase, EC 3.6.1.31
   H2O + 1-5-Phosphoribosyl-ATP -> H + Diphosphate + 1-5-Phosphoribosyl-AMP  (cytoplasm)
   Genes: hisE

3. phosphoribosyl AMP cyclohydrolase, EC 3.5.4.19
   H2O + 1-5-Phosphoribosyl-AMP -> 1-5-Phosphoribosyl-5-5-phosphoribosylamino-methylideneaminoimidazole-4-carboxamide  (cytoplasm)
   Genes: hisI

4. 1 5 phosphoribosyl 5 5 phosphoribosylamino methylideneamino imidazole 4 carboxamide isomerase irreversible
   1-5-Phosphoribosyl-5-5-phosphoribosylamino-methylideneaminoimidazole-4-carboxamide -> 5-5-phospho-1-deoxyribulos-1-ylamino-methylideneamino-1-5-phosphoribosyl-imidazole-4-carboxamide  (cytoplasm)
   Genes: hisA

5. Imidazole glycerol 3 phosphate synthase, EC 2.4.2.-, 4.1.3.-, 4.3.2.
   L-Glutamine + 5-5-phospho-1-deoxyribulos-1-ylamino-methylideneamino-1-5-phosphoribosyl-imidazole-4-carboxamide -> 5-Amino-1-5-Phospho-D-ribosyl-imidazole-4-carboxamide + D-erythro-1-Imidazol-4-yl-glycerol-3-phosphate + L-Glutamate + H  (cytoplasm)
   Genes: hisF

6. imidazoleglycerol phosphate dehydratase, EC 4.2.1.19
   D-erythro-1-Imidazol-4-yl-glycerol-3-phosphate -> H2O + 3-Imidazol-4-yl-2-oxopropyl-phosphate  (cytoplasm)
   Genes: hisB

7. histidinol phosphate transaminase, EC 2.6.1.9
   L-Glutamate + 3-Imidazol-4-yl-2-oxopropyl-phosphate -> 2-Oxoglutarate + L-Histidinol-phosphate  (cytoplasm)
   Genes: hisC1 or cobC or hisC2

8. histidinol phosphatase, EC 3.1.3.15
   H2O + L-Histidinol-phosphate -> L-Histidinol + Phosphate  (cytoplasm)

9. histidinol dehydrogenase, EC 1.1.1.23
   H2O + L-Histidinol + 2 Nicotinamide-adenine-dinucleotide -> 3 H + L-Histidine + 2 Nicotinamide-adenine-dinucleotide-reduced  (cytoplasm)
   Genes: hisD

10. phosphoribosylanthranilate isomerase irreversible, EC 5.3.1.24
   N-5-Phospho-D-ribosyl-anthranilate -> 1-2-Carboxyphenylamino-1-deoxy-D-ribulose-5-phosphate  (cytoplasm)
   Genes: hisA